Regulon: PerR regulon
Species: Bacteroides fragilis NCTC 9343
Database: RegPrecise 3
Biological process: Peroxide stress response; Oxidative stress response
Effector: Hydrogen peroxide
Regulator family: FUR
Regulator locus tag: BF3019
Regulog: PerR - Bacteroidaceae
Regulator type: Transcription factor
Regulation mode: repressor
Size: 6 genes in 3 operons
Method: comparative genomics reconstruction; positions are relative to the first gene's start codon

Regulated operons:
Operon PF01637
  Site: ATATTTGCAATAATTATAAATAT at -36 (score 5.9)
  PF01637 (BF3647): Archaeal ATPase family protein
Operon PF05140-ccsA-ccp
  Site: AAAATTGTATTTAATACAAATTA at -86 (score 6.2)
  PF05140 (BF2364): ResB protein required for cytochrome c biosynthesis
  ccsA (BF2363): Cytochrome c biogenesis protein CcsA
  ccp (BF2362): Cytochrome c551 peroxidase (EC 1.11.1.5)
Operon perR-rbr
  Site: AAAATTGTAATGAATACAATTTT at -39 (score 6.8)
  perR (BF3019): Peroxide stress regulator PerR, Fur family
  rbr (BF3018): Rubrerythrin
